AMP biosynthesis via de novo pathway in Mycolicibacterium paratuberculosis (strain ATCC BAA-968 / K-10) (Mycobacterium paratuberculosis)

Class: Purine metabolism

Sub-pathway: AMP from IMP
Step 1 of 2: Adenylosuccinate synthetase, gene purA (MAP_3869), UniProt Q73T50, EC 6.3.4.4
  IMP + L-aspartate + GTP = N(6)-(1,2-dicarboxyethyl)-AMP + GDP + phosphate + 2 H(+) [RHEA:15753]
  Cofactors: Mg(2+)
  Location: Cytoplasm
  Function: Plays an important role in the de novo pathway of purine nucleotide biosynthesis. Catalyzes the first committed step in the biosynthesis of AMP from IMP.
  Evidence for the pathway: by sequence model
